One subsystem of Koduru2022 - Lactobacillus plantarum JDM1 (BioModels MODEL2210190007), a genome-scale metabolic model of Lactiplantibacillus plantarum JDM1: 69 reactions and 21 genes.

reaction | equation | compartment | EC | gene rule | PMID
3R 3 Hydroxybutanoyl acyl carrier protein hydro lyase | (R)-3-Hydroxydecanoyl-[acyl-carrier protein] → H2O + trans-Dec-2-enoyl-[acyl-carrier protein] | cytosol | 4.2.1.60 | COBRAProtein5 [JDM1_RS07100] or COBRAProtein4 [JDM1_RS07065] | -
Decanoyl acyl carrier proteinmalonyl CoA C acyltransferase | H+ + NADH + trans-Dec-2-enoyl-[acyl-carrier protein] → Decanoyl acyl carrier protein + NAD+ | cytosol | 1.3.1.9 | COBRAProtein248 [JDM1_RS07120] | -
Decanoyl acyl carrier proteinmalonyl acyl carrier protein C acyltransferase | Decanoyl acyl carrier protein + H+ + Malonyl acyl carrier protein → 3 Oxododecanoyl acyl carrier protein + acyl carrier protein + CO2 | cytosol | 2.3.1.41 | COBRAProtein15 [JDM1_RS07090] | -
3R 3 Hydroxydodecanoyl acyl carrier proteinNADP oxidoreductase | 3 Oxododecanoyl acyl carrier protein + H+ + NADPH → (R)-3-Hydroxydodecanoyl-[acyl-carrier protein] + NADP+ | cytosol | 1.1.1.100 | COBRAProtein14 [JDM1_RS11155] or COBRAProtein13 [JDM1_RS07085] | -
3R 3 Hydroxybutanoyl acyl carrier protein hydro lyase | (R)-3-Hydroxydodecanoyl-[acyl-carrier protein] → H2O + trans-Dodec-2-enoyl-[acyl-carrier protein] | cytosol | 4.2.1.61 | COBRAProtein5 [JDM1_RS07100] or COBRAProtein4 [JDM1_RS07065] | -
Dodecanoyl acyl carrier protein malonyl CoA C acyltransferase | H+ + NADH + trans-Dodec-2-enoyl-[acyl-carrier protein] → Dodecanoyl acyl carrier protein + NAD+ | cytosol | 1.3.1.9 | COBRAProtein248 [JDM1_RS07120] | -
Dodecanoyl acyl carrier proteinmalonyl acyl carrier protein C acyltransferase | Dodecanoyl acyl carrier protein + H+ + Malonyl acyl carrier protein → 3 Oxotetradecanoyl acyl carrier protein + acyl carrier protein + CO2 | cytosol | 2.3.1.41 | COBRAProtein15 [JDM1_RS07090] | -
3R 3 Hydroxytetradecanoyl acyl carrier proteinNADP oxidoreductase | 3 Oxotetradecanoyl acyl carrier protein + H+ + NADPH → (R)-3-Hydroxytetradecanoyl-[acyl-carrier protein] + NADP+ | cytosol | 1.1.1.100 | COBRAProtein14 [JDM1_RS11155] or COBRAProtein13 [JDM1_RS07085] | -
3R 3 Hydroxypalmitoyl acyl carrier protein hydro lyase | (R)-3-Hydroxytetradecanoyl-[acyl-carrier protein] → H2O + trans-Tetradec-2-enoyl-[acyl-carrier protein] | cytosol | 4.2.1.61 | COBRAProtein5 [JDM1_RS07100] or COBRAProtein4 [JDM1_RS07065] | -
Tetradecanoyl acyl carrier proteinmalonyl CoA C acyltransferase | H+ + NADH + trans-Tetradec-2-enoyl-[acyl-carrier protein] → Tetradecanoyl acyl carrier protein + NAD+ | cytosol | 1.3.1.9 | COBRAProtein248 [JDM1_RS07120] | -
Tetradecanoyl acyl carrier proteinmalonyl acyl carrier protein C acyltransferase | H+ + Malonyl acyl carrier protein + Tetradecanoyl acyl carrier protein → 3 Oxohexadecanoyl acp + acyl carrier protein + CO2 | cytosol | 2.3.1.41 | COBRAProtein15 [JDM1_RS07090] | -
3R 3 Hydroxypalmitoyl acyl carrier proteinNADP oxidoreductase | 3 Oxohexadecanoyl acp + H+ + NADPH → R-3-hydroxypalmitoyl-[acyl-carrier protein] + NADP+ | cytosol | 1.1.1.100 | COBRAProtein14 [JDM1_RS11155] or COBRAProtein13 [JDM1_RS07085] | -
3R 3 Hydroxypalmitoyl acyl carrier protein hydro lyase | R-3-hydroxypalmitoyl-[acyl-carrier protein] → H2O + trans-Hexadec-2-enoyl-[acyl-carrier protein] | cytosol | 4.2.1.61 | COBRAProtein5 [JDM1_RS07100] or COBRAProtein4 [JDM1_RS07065] | -
Hexadecanoyl acyl carrier proteinmalonyl CoA C acyltransferase | H+ + NADH + trans-Hexadec-2-enoyl-[acyl-carrier protein] → NAD+ + Hexadecanoyl acyl carrier protein | cytosol | 1.3.1.9 | COBRAProtein248 [JDM1_RS07120] | -
Hexadecanoyl acyl carrier proteinmalonyl acyl carrier protein C acyltransferase | H+ + Malonyl acyl carrier protein + Hexadecanoyl acyl carrier protein → 3 Oxooctadecanoyl acp + acyl carrier protein + CO2 | cytosol | 2.3.1.41 | COBRAProtein15 [JDM1_RS07090] | -
3R 3 Hydroxyoctadecanoyl acyl carrier proteinNADP oxidoreductase | 3 Oxooctadecanoyl acp + H+ + NADPH → (R)-3-Hydroxyoctadecanoyl-[acyl-carrier protein] + NADP+ | cytosol | 1.1.1.100 | COBRAProtein14 [JDM1_RS11155] or COBRAProtein13 [JDM1_RS07085] | -
3R 3 Hydroxyoctadecanoyl acyl carrier protein hydro lyase | (R)-3-Hydroxyoctadecanoyl-[acyl-carrier protein] → H2O + trans-octadec-2-enoyl-[acyl-carrier protein] | cytosol | 4.2.1.61 | COBRAProtein5 [JDM1_RS07100] or COBRAProtein4 [JDM1_RS07065] | -
Octadecanoyl acyl carrier proteinmalonyl CoA C acyltransferase | H+ + NADH + trans-octadec-2-enoyl-[acyl-carrier protein] → NAD+ + Octadecanoyl-ACP (n-C18:0ACP) | cytosol | 1.3.1.9 | COBRAProtein248 [JDM1_RS07120] | -
Fatty acid enoyl isomerase (FabM reaction 181) | trans-octadec-2-enoyl-[acyl-carrier protein] ⇌ cis-Octadec-2-enoyl-[acyl-carrier-protein] | cytosol | - | - | -
Acetyl CoA ACP transacylase | acyl carrier protein + Acetyl-CoA ⇌ Acetyl-ACP + CoA | cytosol | 2.3.1.38 | COBRAProtein46 [JDM1_RS02665] | -
Acyl-[acyl-carrier-protein]:malonyl-[acyl-carrier-protein] C-acyltransferase (decarboxylating) | Acetyl-ACP + H+ + Malonyl acyl carrier protein → acyl carrier protein + Acetoacetyl acyl carrier protein + CO2 | cytosol | 2.3.1.41 | COBRAProtein421 [JDM1_RS07070] | -
Malonyl CoAacyl carrier protein S malonyltransferase | acyl carrier protein + Malonyl-CoA → CoA + Malonyl acyl carrier protein | cytosol | 2.3.1.39 | COBRAProtein469 [JDM1_RS07080] | -
Octanoyl acyl carrier proteinmalonyl acyl carrier protein C acyltransferase decarboxylating | H+ + Malonyl acyl carrier protein + Octanoyl acyl carrier protein → 3 Oxodecanoyl acyl carrier protein + acyl carrier protein + CO2 | cytosol | 2.3.1.41 | COBRAProtein15 [JDM1_RS07090] | -
3R 3 Hydroxydecanoyl acyl carrier proteinNADP oxidoreductase | 3 Oxodecanoyl acyl carrier protein + H+ + NADPH → (R)-3-Hydroxydecanoyl-[acyl-carrier protein] + NADP+ | cytosol | 1.1.1.100 | COBRAProtein14 [JDM1_RS11155] or COBRAProtein13 [JDM1_RS07085] | -
Butyryl acyl carrier proteinmalonyl acyl carrier proteinC acyltransferase decarboxylating | Butyryl acyl carrier protein + H+ + Malonyl acyl carrier protein → 3 Oxohexanoyl acyl carrier protein + acyl carrier protein + CO2 | cytosol | 2.3.1.41 | COBRAProtein15 [JDM1_RS07090] | -
3R 3 Hydroxyhexanoyl acyl carrier proteinNADP oxidoreductase | 3 Oxohexanoyl acyl carrier protein + H+ + NADPH → (R)-3-Hydroxyhexanoyl-[acyl-carrier protein] + NADP+ | cytosol | 1.1.1.100 | COBRAProtein14 [JDM1_RS11155] or COBRAProtein13 [JDM1_RS07085] | -
3R 3 Hydroxybutanoyl acyl carrier protein hydro lyase | (R)-3-Hydroxyhexanoyl-[acyl-carrier protein] → H2O + trans-Hex-2-enoyl-[acyl-carrier protein] | cytosol | 4.2.1.58 | COBRAProtein5 [JDM1_RS07100] or COBRAProtein4 [JDM1_RS07065] | -
Hexanoyl acyl carrier proteinmalonyl CoA C acyltransferase | H+ + NADH + trans-Hex-2-enoyl-[acyl-carrier protein] → Hexanoyl acyl carrier protein + NAD+ | cytosol | 1.3.1.9 | COBRAProtein248 [JDM1_RS07120] | -
Hexanoyl acyl carrier proteinmalonyl acyl carrier protein C acyltransferase | H+ + Hexanoyl acyl carrier protein + Malonyl acyl carrier protein → 3 Oxooctanoyl acyl carrier protein + acyl carrier protein + CO2 | cytosol | 2.3.1.41 | COBRAProtein15 [JDM1_RS07090] | -
3R 3 Hydroxyoctanoyl acyl carrier proteinNADP oxidoreductase | 3 Oxooctanoyl acyl carrier protein + H+ + NADPH → (R)-3-Hydroxyoctanoyl-[acyl-carrier protein] + NADP+ | cytosol | 1.1.1.100 | COBRAProtein14 [JDM1_RS11155] or COBRAProtein13 [JDM1_RS07085] | -
3R 3 Hydroxybutanoyl acyl carrier protein hydro lyase | (R)-3-Hydroxyoctanoyl-[acyl-carrier protein] → H2O + trans-Oct-2-enoyl-[acyl-carrier protein] | cytosol | 4.2.1.58 | COBRAProtein5 [JDM1_RS07100] or COBRAProtein4 [JDM1_RS07065] | -
Octanoyl acyl carrier proteinmalonyl CoA C acyltransferase | H+ + NADH + trans-Oct-2-enoyl-[acyl-carrier protein] → NAD+ + Octanoyl acyl carrier protein | cytosol | 1.3.1.9 | COBRAProtein248 [JDM1_RS07120] | -
fatty-acyl-ACP hydrolase | H2O + Octanoyl acyl carrier protein → acyl carrier protein + H+ + octanoate (n-C8:0) | cytosol | 3.1.2.14 | COBRAProtein255 [JDM1_RS02935] | -
beta-ketoacyl-ACP synthase III | Acetyl-CoA + H+ + Malonyl acyl carrier protein → Acetoacetyl acyl carrier protein + CO2 + CoA | cytosol | 2.3.1.41 | COBRAProtein46 [JDM1_RS02665] or COBRAProtein421 [JDM1_RS07070] | -
3R 3 Hydroxybutanoyl acyl carrier proteinNADP oxidoreductase | Acetoacetyl acyl carrier protein + H+ + NADPH → 3R 3 Hydroxybutanoyl acyl carrier protein + NADP+ | cytosol | 1.1.1.100 | COBRAProtein14 [JDM1_RS11155] or COBRAProtein13 [JDM1_RS07085] | -
3R 3 Hydroxybutanoyl acyl carrier protein hydro lyase | 3R 3 Hydroxybutanoyl acyl carrier protein → But-2-enoyl-[acyl-carrier protein] + H2O | cytosol | 4.2.1.58 | COBRAProtein5 [JDM1_RS07100] or COBRAProtein4 [JDM1_RS07065] | -
Butyryl acyl carrier proteinmalonyl CoA C acyltransferase | But-2-enoyl-[acyl-carrier protein] + H+ + NADH → Butyryl acyl carrier protein + NAD+ | cytosol | 1.3.1.9 | COBRAProtein248 [JDM1_RS07120] | -
3-oxoacyl-[acyl-carrier-protein] synthase (n-C12:1) | dec3eACP + H+ + Malonyl acyl carrier protein → 3oddec5eACP + acyl carrier protein + CO2 | cytosol | 2.3.1.41 | COBRAProtein421 [JDM1_RS07070] | -
3-oxoacyl-[acyl-carrier-protein] reductase (n-C12:1) | 3oddec5eACP + H+ + NADPH → 3hddec5eACP + NADP+ | cytosol | 1.1.1.100 | COBRAProtein13 [JDM1_RS07085] or COBRAProtein14 [JDM1_RS11155] | -
3-hydroxyacyl-[acyl-carrier-protein] dehydratase (n-C12:1) | 3hddec5eACP → H2O + t3ddec5eACP | cytosol | 4.2.1.61 | COBRAProtein4 [JDM1_RS07065] | -
enoyl-[acyl-carrier protein] reductase II | H+ + NADH + t3ddec5eACP → Cis-dodec-5-enoyl-[acyl-carrier protein] (n-C12:1) + NAD+ | cytosol | 1.3.1.9 | COBRAProtein517 [JDM1_RS03790] | -
3-oxoacyl-[acyl-carrier-protein] synthase (n-C14:1) | Cis-dodec-5-enoyl-[acyl-carrier protein] (n-C12:1) + H+ + Malonyl acyl carrier protein → 3-oxo-cis-myristol-7-eoyl-[acyl-carrier protein] + acyl carrier protein + CO2 | cytosol | 2.3.1.41 | COBRAProtein421 [JDM1_RS07070] | -
3-oxoacyl-[acyl-carrier-protein] reductase (n-C14:1) | 3-oxo-cis-myristol-7-eoyl-[acyl-carrier protein] + H+ + NADPH → (R)-3-hydroxy-cis-myristol-7-eoyl-[acyl-carrier protein] + NADP+ | cytosol | 1.1.1.100 | COBRAProtein13 [JDM1_RS07085] or COBRAProtein14 [JDM1_RS11155] | -
3-hydroxyacyl-[acyl-carrier-protein] dehydratase (n-C14:1) | (R)-3-hydroxy-cis-myristol-7-eoyl-[acyl-carrier protein] → H2O + Trans-3-cis-7-myristoleoyl-[acyl-carrier protein] | cytosol | 4.2.1.61 | COBRAProtein4 [JDM1_RS07065] | -
enoyl-[acyl-carrier protein] reductase II | H+ + NADH + Trans-3-cis-7-myristoleoyl-[acyl-carrier protein] → NAD+ + Cis-tetradec-7-enoyl-[acyl-carrier protein] (n-C14:1) | cytosol | 1.3.1.9 | COBRAProtein517 [JDM1_RS03790] | -
fatty-acyl-ACP hydrolase | H2O + Cis-tetradec-7-enoyl-[acyl-carrier protein] (n-C14:1) → acyl carrier protein + H+ + Tetradecenoate (n-C14:1) | cytosol | 3.1.2.14 | COBRAProtein255 [JDM1_RS02935] | -
3-oxoacyl-[acyl-carrier-protein] synthase (n-C16:1) | H+ + Malonyl acyl carrier protein + Cis-tetradec-7-enoyl-[acyl-carrier protein] (n-C14:1) → 3-oxo-cis-palm-9-eoyl-[acyl-carrier protein] + acyl carrier protein + CO2 | cytosol | 2.3.1.41 | COBRAProtein421 [JDM1_RS07070] | -
3-oxoacyl-[acyl-carrier-protein] reductase (n-C16:1) | 3-oxo-cis-palm-9-eoyl-[acyl-carrier protein] + H+ + NADPH → (R)-3-hydroxy-cis-palm-9-eoyl-[acyl-carrier protein] + NADP+ | cytosol | 1.1.1.100 | COBRAProtein13 [JDM1_RS07085] or COBRAProtein14 [JDM1_RS11155] | -
3-hydroxyacyl-[acyl-carrier-protein] dehydratase (n-C16:1) | (R)-3-hydroxy-cis-palm-9-eoyl-[acyl-carrier protein] → H2O + Trans-3-cis-9-palmitoleoyl-[acyl-carrier protein] | cytosol | 4.2.1.61 | COBRAProtein4 [JDM1_RS07065] | -
enoyl-[acyl-carrier protein] reductase II | H+ + NADH + Trans-3-cis-9-palmitoleoyl-[acyl-carrier protein] → Hexadecanoyl acyl carrier protein + NAD+ | cytosol | 1.3.1.9 | COBRAProtein517 [JDM1_RS03790] | -
fatty-acyl-ACP hydrolase | H2O + Hexadecanoyl acyl carrier protein → acyl carrier protein + H+ + Hexadecenoate (n-C16:1) | cytosol | 3.1.2.14 | COBRAProtein255 [JDM1_RS02935] | -
3-oxoacyl-[acyl-carrier-protein] synthase (n-C18:1) | H+ + Hexadecanoyl acyl carrier protein + Malonyl acyl carrier protein → 3ococtd9eACP + acyl carrier protein + CO2 | cytosol | 2.3.1.41 | COBRAProtein421 [JDM1_RS07070] | -
3-oxoacyl-[acyl-carrier-protein] reductase (n-C18:1) | 3ococtd9eACP + H+ + NADPH → 3hcoctd9eACP + NADP+ | cytosol | 1.1.1.100 | COBRAProtein13 [JDM1_RS07085] or COBRAProtein14 [JDM1_RS11155] | -
3-hydroxyacyl-[acyl-carrier-protein] dehydratase (n-C18:1) | 3hcoctd9eACP → H2O + t3c9octdeACP | cytosol | 4.2.1.61 | COBRAProtein4 [JDM1_RS07065] | -
enoyl-[acyl-carrier protein] reductase II | H+ + NADH + t3c9octdeACP → NAD+ + Cis-octadec-9-enoyl-[acyl-carrier protein] (n-C18 1) | cytosol | 1.3.1.9 | COBRAProtein517 [JDM1_RS03790] | -
3-oxoacyl-[acyl-carrier-protein] synthase (n-C18:1) | H+ + Hexadecanoyl acyl carrier protein + Malonyl acyl carrier protein → 3-oxo-cis-vacc-11-enoyl-[acyl-carrier protein] + acyl carrier protein + CO2 | cytosol | 2.3.1.41 | COBRAProtein421 [JDM1_RS07070] | -
3-oxoacyl-[acyl-carrier-protein] reductase (n-C18:1) | 3-oxo-cis-vacc-11-enoyl-[acyl-carrier protein] + H+ + NADPH → (R)-3-hydroxy-cis-vacc-11-enoyl-[acyl-carrier protein] + NADP+ | cytosol | 1.1.1.100 | COBRAProtein13 [JDM1_RS07085] or COBRAProtein14 [JDM1_RS11155] | -
3-hydroxyacyl-[acyl-carrier-protein] dehydratase (n-C18:1) | (R)-3-hydroxy-cis-vacc-11-enoyl-[acyl-carrier protein] → H2O + Trans-3-cis-11-vacceoyl-[acyl-carrier protein] | cytosol | 4.2.1.59 | COBRAProtein4 [JDM1_RS07065] | -
enoyl-[acyl-carrier protein] reductase II | H+ + NADH + Trans-3-cis-11-vacceoyl-[acyl-carrier protein] → cvaceACP + NAD+ | cytosol | 1.3.1.9 | COBRAProtein517 [JDM1_RS03790] | -
fatty-acyl-ACP hydrolase | H2O + Hexadecanoyl acyl carrier protein → acyl carrier protein + H+ + Hexadecanoate (n-C16:0) | cytosol | 3.1.2.14 | COBRAProtein255 [JDM1_RS02935] | -
Fatty acid enoyl isomerase (FabM reaction) | trans-Hexadec-2-enoyl-[acyl-carrier protein] ⇌ cis-Hexadec-2-enoyl-[acyl-carrier protein] | cytosol | - | - | -
fatty-acyl-ACP hydrolase | H2O + Tetradecanoyl acyl carrier protein → acyl carrier protein + H+ + tetradecanoate (n-C14:0) | cytosol | 3.1.2.14 | COBRAProtein255 [JDM1_RS02935] | -
fatty-acyl-ACP hydrolase | Dodecanoyl acyl carrier protein + H2O → acyl carrier protein + Dodecanoate (n-C12:0) + H+ | cytosol | 3.1.2.14 | COBRAProtein255 [JDM1_RS02935] | -
fatty-acyl-ACP hydrolase | Decanoyl acyl carrier protein + H2O → acyl carrier protein + Decanoate (n-C10:0) + H+ | cytosol | 3.1.2.14 | COBRAProtein255 [JDM1_RS02935] | -
b-ketoacyl synthetase (n-C14:0) | Acetyl-CoA + 17 H+ + 6 Malonyl-CoA + 12 NADPH → 6 CO2 + 7 CoA + 5 H2O + 12 NADP+ + tetradecanoate (n-C14:0) | cytosol | 2.3.1.41 | COBRAProtein421 [JDM1_RS07070] | -
b-ketoacyl synthetase (n-C16:1) | Acetyl-CoA + 19 H+ + 7 Malonyl-CoA + 13 NADPH → 7 CO2 + 8 CoA + 6 H2O + Hexadecenoate (n-C16:1) + 13 NADP+ | cytosol | 2.3.1.41 | COBRAProtein421 [JDM1_RS07070] | -
b-ketoacyl synthetase (palmitate, n-C16:0) | Acetyl-CoA + 20 H+ + 7 Malonyl-CoA + 14 NADPH → 7 CO2 + 8 CoA + 6 H2O + Hexadecanoate (n-C16:0) + 14 NADP+ | cytosol | 2.3.1.41 | COBRAProtein421 [JDM1_RS07070] | -
Acetyl CoA carbon dioxide ligase ADP forming | Acetyl-CoA + Carboxybiotin-carboxyl-carrier protein → Holo-carboxylase + Malonyl-CoA | cytosol | 6.4.1.2 | COBRAProtein765 [JDM1_RS07115] and COBRAProtein764 [JDM1_RS07110] and COBRAProtein762 [JDM1_RS02680] and COBRAProtein763 [JDM1_RS02685] | -
biotin carboxyl carrier protein carbon dioxide ligase ADP forming | ATP + Holo-carboxylase + Bicarbonate → ADP + Carboxybiotin-carboxyl-carrier protein + H+ + Phosphate | cytosol | 6.3.4.14 | COBRAProtein774 [JDM1_RS03565] or COBRAProtein771 [JDM1_RS01590] or COBRAProtein772 [JDM1_RS02670] or COBRAProtein773 [JDM1_RS02675] or COBRAProtein775 [JDM1_RS07095] or COBRAProtein776 [JDM1_RS07105] | -

Genes: COBRAProtein5, COBRAProtein4, COBRAProtein14, COBRAProtein13, COBRAProtein15, COBRAProtein46, COBRAProtein248, COBRAProtein255, COBRAProtein421, COBRAProtein469, COBRAProtein517, COBRAProtein765, COBRAProtein764, COBRAProtein762, COBRAProtein763, COBRAProtein774, COBRAProtein771, COBRAProtein772, COBRAProtein773, COBRAProtein775, COBRAProtein776

Subsystem: Fatty acid biosynthesis